PNU 109291
Cavia porcellus, Comparative Toxicogenomics Database, MeSH C112854

PNU 109291 binds to protein:
- HTR1B (PMID 11888550)
